1-24:0-2-18:2-phosphatidylserine (cpd25246) in ModelSEED biochemistry

formula C48H89NO10P, charge -1, mass 871.0; SMILES CCCCC/C=C\C/C=C\CCCCCCCC(=O)O[C@H](COC(=O)CCCCCCCCCCCCCCCCCCCCCCC)COP(=O)([O-])OC[C@H]([NH3+])C(=O)[O-]; InChIKey GTPJWZAJNFLGQE-FIDPFJKPSA-M

Synonyms: 1-tetracosanoyl-2-(9Z,12Z-octadecadienoyl)-sn-glycero-3-phosphoserine; 24:0-18:2-PS; phosphatidyl-L-serine (1-24:0-2-18:2)

MetaCyc CPD-8409

Formed in:
- H2O [inside] + ATP [inside] + 1-24:0-2-18:2-phosphatidylserine [inside] => ADP [inside] + Phosphate [inside] + H+ [inside] + 1-24:0-2-18:2-phosphatidylserine [outside] (rxn18337, EC 3.6.3.1)
- L-Serine + 1-24:0-2-18:2-phosphatidylethanolamine <=> Aminoethanol + 1-24:0-2-18:2-phosphatidylserine (rxn23695, EC 2.7.8.29)
Consumed in:
- H+ + 1-24:0-2-18:2-phosphatidylserine => CO2 + 1-24:0-2-18:2-phosphatidylethanolamine (rxn36977, EC 4.1.1.65)